Caption: Diagram summarizes adaptive signaling pathways activated by CBD via ROS upregulation (PMT and antioxidant response, both reversible) in GSCs. Cotargeting using CBD and system Xc (xCT) inhibitors synergistically inhibit GSC viability. The diagram was produced using the Ingenuity Pathway Analysis software
Paper: Reactive oxygen species-mediated therapeutic response and resistance in glioblastoma. E Singer, et al. Cell Death Dis. 2015 Jan;6(1):e1601. PMC4669764, Figure 8
Pathway figure: Diagram summarizes adaptive signaling pathways activated by CBD via ROS upregulation (PMT and antioxidant response, both reversible) in GSCs
